Reaction: beta-nicotinamide D-riboside (MNXM1101283) + a quinol (MNXM4100) = H(+) (MNXM1) + a quinone (MNXM2499) + 1-(beta-D-ribofuranosyl)-1,4-dihydronicotinamide (MNXM6592)
Mass and charge balanced.
Compounds:
- beta-nicotinamide D-riboside (MNXM1101283; chebi:15927), C11H15N2O5, charge 1, SMILES NC(=O)C1=C[N+]([C@@H]2O[C@H](CO)[C@@H](O)[C@H]2O)=CC=C1
- a quinol (MNXM4100; metacycM:Reduced-Quinones), C6H2O2*4, charge 0, SMILES [*]C1=C([*])C(O)=C([*])C([*])=C1O
- H(+) (MNXM1; mnx:PROTON), H, charge 1, SMILES [H+]
- a quinone (MNXM2499; metacycM:Quinones), C6O2*4, charge 0, SMILES [*]C1=C([*])C(=O)C([*])=C([*])C1=O
- 1-(beta-D-ribofuranosyl)-1,4-dihydronicotinamide (MNXM6592; chebi:55458), C11H16N2O5, charge 0, SMILES NC(=O)C1=CN([C@@H]2O[C@H](CO)[C@@H](O)[C@H]2O)C=CC1

The same reaction in each source database:
- MetaCyc: 1-(beta-D-ribofuranosyl)-1,4-dihydronicotinamide + a quinone + H+ => a quinol + 1-(beta-D ribofuranosyl)nicotinamide

Names: ribosyldihydronicotinamide dehydrogenase (quinone)
EC numbers: 1.10.5.1 (ribosyldihydronicotinamide dehydrogenase (quinone))
Source identifiers: MetaCyc 1.10.99.2-RXN
MetaNetX MNXR114910
